Cadmium Chloride (part 1 of 32)
Mus musculus, Comparative Toxicogenomics Database, MeSH D019256

Cadmium Chloride results in increased expression of mRNA:
- A1cf, Adh1, Afap1l2, Amn, Ankrd63, Anks1b, Aqp2, Arl5c, Ass1, Atp1a3, Atp6ap1l, Capg, Ccdc166, Ccl8, Ccrl2, Cd3d, Cdkl4, Clasrp, Cnmd, Cpne7, Crmp1, Crtam, Cwc22, Cyp2f2, Cypt3, Defb14, Des, Dhrs7b, Dipk1b, Drd4, E2f2, Eif3k, Emilin2, Eno1, Epha10, Ephx1, Fam98c, Fbll1, Fetub, Fev, Fxn, Galm, Gfap, Gfi1, Gjb3, H2-Aa, H2ac20, H2ap, H2-Eb1, Hbb-bs, Hspb9, Icam5, Ifit3, Irs4, Itpr3, Kcnk3, Klf1, Klk1b27, Laptm5, Lcn2, Lrrc61, Ly6d, Ly6e, Map4k1, Mfap4, Mgat3, Mrap, Mrm3, Mrpl33, Mrpl55, Mrps26, Msantd1, Mtarc2, Mxra8, Naxe, Ncaph2, Ndufs8, Nkain4, Nme2, Nmur1, Npm3-ps1, Nrip2, Orai1, Pde7b, Pgf, Plac9, Plekhd1os, Prm2, Proz, Prr32, Psg19, Ptgis, Qtrt1, Rassf8, Retsat, Rnf6, Rpl10a, Rpl39, Rps10, Ryr3, Serpina1c, Sftpb, Six2, Snhg9, Snrpd2, Srp14, Steap1, Thrsp, Timm22, Tmem106a, Tmem158, Tmem51, Tst, Tubb6, Ubash3a, Vstm2a, Xkr7, Zfp13 (PMID 24982889)
- Mir1191, Mir127, Mir134, Mir136, Mir143, Mir145a, Mir146b, Mir154, Mir190a, Mir193a, Mir199b, Mir200a, Mir203, Mir211, Mir2137, Mir216b, Mir217, Mir222, Mir299a, Mir300, Mir3073b, Mir3105, Mir329, Mir331, Mir337, Mir339, Mir341, Mir345, Mir34a, Mir34c, Mir369, Mir370, Mir376b, Mir376c, Mir379, Mir381, Mir382, Mir409, Mir411, Mir429, Mir431, Mir434, Mir466i, Mir495, Mir541, Mir543, Mir673, Mir708, Mir802 (PMID 35183672)
- Abhd4, Agpat5, Bmpr2, Cd151, Clybl, Dnajb6, Eci2, Ercc5, Fzd6, G6pdx, Glg1, Golga2, Gsr, Heca, Klhl24, Lnpep, Mapre1, Mkrn1, Npc2, Nucb1, Pi4k2b, Pink1, Pmaip1, Ptgr1, Rabgap1l, Rec8, Sash1, Slc19a2, Snrnp200, Stau2, Tmx4, Upf3b, Zbtb25, Zfp185 (PMID 20883709)
- Areg, Arih2, Atf1, Atf2, Atf3, Csf2, Gclm, Gml2, Gsta2, Gsta3, Gsta4, Lnx1, Maf, Maff, Mafk, Nedd4l, Nppb, Osgin1, Prdx1, Rnf128, Serpinb2, Siah2, Skp2, Smurf1, Snca, Ube2f, Ube2j1, Ube2k, Ube2q1, Ube2w, Uchl1, Usp26, Usp29, Usp38 (PMID 20061341)
- Atp6ap1, Atp6ap2, Atp6v0b, Atp6v0c, Atp6v0d1, Atp6v0e, Atp6v1a, Atp6v1b2, Atp6v1c1, Atp6v1d, Atp6v1e1, Atp6v1e2, Atp6v1f, Atp6v1g1, Atp6v1g2, Atp6v1h, Clcn3, Clcn7, Ctsa, Ctsb, Ctsd, Ctsf, Ctss, Lamp1, Lamp2, Mcoln1, Mcoln3 (PMID 30030080)
- Abcb1b, Ccnd1, Col1a1, Fn1, Fzd1, Fzd10, Fzd2, Fzd4, Fzd5, Fzd7, Fzd8, Fzd9, Lrp5, Lrp6, Twist1, Wnt10a, Wnt11, Wnt3a, Wnt6, Wnt7a, Wnt7b, Wnt9a, Wnt9b (PMID 20478370)
- Bbx, Bub1, Cables1, Capns2, Ccne2, Cdkn1a, Cebpz, Celsr3, Eif2ak1, Eif4g2, Hdac7, Herc3, Map3k7, Pard3, PCDHA, Psmd2, Rab9b, Rhob, Sema3b, Sema4d, Tekt3, Tfdp1, Wee1 (PMID 18974090)
- Acadm, Acox1, Cd14, Cpt1a, Cs, Dgat1, Dgat2, Fabp1, Gpam, Lbp, Ly96, Mlxipl, Mttp, Ppara, Pparg, Slc27a2, Slc2a2, Srebf1, Tlr4 (PMID 26352046)
- Cyp3a25, Ercc1, Hspa4, Mapkapk2, Mdm2, Mpg, Msh3, Nqo1, Pms2, Rad23a, Rad23b, Rad50, Sqstm1, Ung (PMID 11958953)
- Bcl2l2, Dnajc3, Egr1, Gstm2, Hspa4l, Laptm4a, Lig1, Mycl, Tnfrsf1b, Trp53 (PMID 15501611)
- Cdcp3, Gjb1, Nrcam, Rbpjl, Rel, Sphk1, Synj2, Tnfaip3, Try5 (PMID 34666113)
- Atm, Birc3, Blnk, Card14, Cyp4a32, Malt1, Ptgds, Tab3 (PMID 39418721)
- Cd36, Fabp4, Fasn, Irs1, Lpl, Pck1, Scd1 (PMID 29572893)
- Atf6, Casp12, Casp3, Casp7, Casp9, Gpx1 (PMID 25409916)
- Ddit3, Hsp90aa1, Hsph1, Jun, Junb, Mt2 (PMID 11171528)
- Aldoc, Ccr8, Gdf15, Pip5k1a, Prl2c5 (PMID 29408670)
- Casp1, Gsdmd, Nlrp3, Sting1, Tbk1 (PMID 39587603)
- Dmp1, Fosl1, Orm1, Phex, Prl2c3 (PMID 19000923)
- Gss, Ifng, Il1a, Sod1, Sod2 (PMID 25528414)
- Ccr1, Gstm1, Nfe2l2, Trem2 (PMID 39938575)
- Cyp4a10, Il12b, Sod3, Tgfb1 (PMID 30375035)
- Gclc, Gpx2, Txn1, Txnrd1 (PMID 22677785)
- Avp, Gnrh1, Kiss1 (PMID 31014900)
- Becn1, Ctsk, Tnfrsf11a (PMID 35843418)
- Cat, Gpx4, Nox4 (PMID 17499415)
- Ccng1, Pdap1, Rbm3 (PMID 16842966)
- Hspa5, Hspa8, Ptgs2 (PMID 15081267)
- Il1b, Il6, Tnf (PMID 22271428)
- Ldha, Slc2a1, Slc2a3 (PMID 30615929)
- Mcu, Mcur1, Vdac1 (PMID 36731763)
- Acaca, Acly (PMID 37482320)
- Ache, Gsk3b (PMID 26026611)
- Egfr, Stat3 (PMID 23948867)
- Etfa, Mdh2 (PMID 35172228)
- Fos, Myc (PMID 11353138)
- Hspa1a, Hspa1b (PMID 12085988)
- Ins2, Mafa (PMID 35457000)
- Mt1, Slc30a1 (PMID 10952993)
- Nos2, Slc11a2 (PMID 23503628)
- Ccn2 (PMID 35027733)
- Cdkn1c (PMID 28823913)
- Csf3 (PMID 26790433)
- Cxcl2 (PMID 16413704)
- Cyp1a1 (PMID 17606337)
- Cyp2a5 (PMID 15041070)
- Dnmt3l (PMID 27984135)
- Dpt (PMID 24909373)
- Eif3i (PMID 11830523)
- Gcg (PMID 36674557)
- Gli1 (PMID 19818801)
- Gsta1 (PMID 16517059)
- Hmgb1 (PMID 35844137)
- Hmox1 (PMID 10874044)
- Icam1 (PMID 11884233)
- Mapk11 (PMID 22314386)
- Pgr (PMID 21195146)
- Srxn1 (PMID 22003191)
- Star (PMID 25786521)
- Vwf (PMID 29571895)
- Xbp1 (PMID 38242296)

Cadmium Chloride results in decreased expression of mRNA:
- Abca1, Acadsb, Acsl4, Actn2, Adam24, Adam25, Adam26a, Adam9, Afap1l2, Akap9, Ankfn1, Ankrd12, Ankrd52, Apln, Apoc2, Aqp2, Arap2, Arfgef1, Arhgap5, Arid2, Arid4a, Arl5c, Ascc3, Ash1l, Aspm, Ass1, Atp6ap1l, Atp7a, Bend4, Birc6, Bod1l, Brinp3, Brwd3, Btg2, Casp8ap2, Ccdc112, Ccdc141, Ccdc175, Ccdc178, Ccdc38, Ccdc39, Ccdc88a, Ccr6, Cd2ap, Cdh2, Cdkl4, Cenpe, Cenpf, Cmss1, Cntln, Col1a1, Col1a2, Col3a1, Col6a1, Cpne3, Cpne7, Creb3l1, Cwc22, Cylc1, Cyp46a1, Dazl, Dck, Dhcr7, Dhx9, Dnah8, Dpp6, Eea1, Egr1, Elfn1, Emilin2, Eno1b, Epg5, Fads1, Fads2, Fam135a, Fnbp1l, Fndc3a, Fos, Fubp3, Fyb1, Galm, Galntl5, Galntl6, Gcc2, Golga4, Hbb-bs, Hells, Hmgn5, Hspd1, Ift80, Igfals, Iqgap2, Jmjd1c, Kcnab1, Kctd12, Kif15, Kif20b, Kif5b, Kitl, Klf1, Klk1b21, Klk1b24, Klk1b27, Knl1, Larp4, Lipg, Lrrc63, Lrrcc1, Lrriq1, Lrriq3, Luzp1, Malat1, Manea, Mas1, Meiob, Mfap4, Mki67, Mmel1, Mrap, Mrc1, Myo9a, Nedd4, Nek1, Nfat5, Nipbl, Nme8, Nol8, Oxtr, P2rx5, Pank3, Pcm1, Peg10, Pepf, Pik3c2a, Plcb4, Plod2, Pnpla8, Pon3, Ppp4r3b, Ppp4r4, Prpf40a, Prpf4b, Prrc2c, Ptpro, Pwwp3b, Qki, Rab11fip2, Ranbp2, Ranbp6, Rarres1 (PMID 24982889)
- Rb1cc1, Rbm46, Rhbg, Rif1, Rn45s, Rnf6, Rock1, Ryr1, Sardh, Sclt1, Scrn3, Secisbp2l, Sema3c, Sftpb, SGO2, Shprh, Slc1a7, Slc26a10, Slc37a1, Slc6a14, Smc1b, Smc4, Smc6, Snx13, Spin2d, Spin2-ps1, Ssb, Suco, Sycp1, Sycp2, Taf1, Taok1, Tent5d, Tex15, Thrsp, Tmf1, Tmx3, Top1, Top2b, Trip11, Tsga10, Ttc23l, Tubb6, Ubash3a, Ubxn10, Ugcg, Usp32, Usp34, Vmn2r121, Vnn1, Vps13a, Xiap, Ythdc2, Zan, Zbtb16, Zbtb33, Zfp280d, Zfp37, Zfp474, Zfp518a, Zfp62, Zfp638, Zfp800, Zfp961, Zfx (PMID 24982889)
- Cdk9, Coq4, Cox19, Det1, Dimt1, Fastkd2, Fh1, Gtf3c2, Gtpbp3, Htra2, Hus1, Ifrd2, Jagn1, Mmachc, Mrpl19, Mrps23, Mrps25, Ndc1, Polr1b, Polr3e, Pprc1, Ptges2, Rabl2, Rpl7l1, Slc7a6os, Snhg3, Taf1d, Tars2, Timm10, Tmem69, Trp53rkb, Tsen2, Tsfm, Tysnd1, Tyw3, Yju2, Zdhhc6, Zscan22 (PMID 20883709)
- Btrc, Ccn5, Ccna2, Ccnb2, Cdc20, Cdc25b, Cdc25c, Cdkn3, Ephx1, Ephx2, Fbxo6, Gas1, Gpx1, Gpx7, Gstk1, Gstz1, Iigp1, Il1rn, Keap1, Mgrn1, Nuf2, Oasl2, Psme1, Psme2, Ptgfr, Tlr2, Ube2c, Ube2l6, Ube2t, Usp2 (PMID 20061341)
- Bag1, Bcl2, Bcl2l1, Casp3, Ccnb1, Cd27, Cry1, Dnase1, Ercc1, Gadd45a, Hsp90aa1, Hspa1b, Igf1r, Jun, Msh2, Pcna, Pdcd1, Phlda1, Rad21, Rad50, Rln1, Stam, Tnfrsf8, Tnfsf10 (PMID 15501611)
- Adcyap1, Barx1, Crym, Elavl4, En2, Fabp7, Ifnz, Ing4, Itgb1, Metrn, Ngf, Nr2f1, Nr2f2, Ntn4, Olig3, Pard3b, Pdgfc, Plaat3, Rhou, Slit3, Syt10, Zic1, Zic2 (PMID 18974090)
- Mir101a, Mir107, Mir1291, Mir152, Mir183, Mir185, Mir210, Mir3074-1, Mir30a, Mir30d, Mir30e, Mir335, Mir340, Mir3470b, Mir378a, Mir378b, Mir378c, Mir542, Mir592, Mir676, Mir690, Mir744 (PMID 35183672)
- Abcb1b, Brca2, Cat, Cyp1b1, Cyp21a1, Cyp2e1, Cyp4b1, Cyp7b1, Ercc3, Por, Sod2, Tst, Ugt1a1, Ugt2b5, Xpa (PMID 11958953)
- Acaca, Acacb, Acox1, Fabp3, Fasn, Hif1a, Pck1, Slc27a1, Slc27a6 (PMID 31152847)
- Acsl1, Cd36, CPT1, Cyp4a14, Ppard (PMID 37482320)
- Etfdh, Fa2h, Idh3b, Ogdh, Pycr1 (PMID 35172228)
- Ifng, Il1b, Nos2, Tgfb1, Tnf (PMID 23503628)
- Cyp11a1, Cyp17a1, Hsd17b3, Star (PMID 19897027)
- Itpr1, L3mbtl2, Rnf216, Slc40a1 (PMID 34666113)
- Adipoq, Mest, Retn (PMID 19666079)
- Ccl2, Lep, Pparg (PMID 23921151)
- Chrm2, Chrm3, Chrm4 (PMID 29253600)
- Cxcl1, Cxcl2, Il6 (PMID 28666365)
- Mtor, Rps6kb1, Sqstm1 (PMID 35843418)
- Cyp2f2, Cyp3a11 (PMID 11171528)
- Fshr, Lhcgr (PMID 31014900)
- Gclc, Nfe2l2 (PMID 31650475)
- Hsf1, Hspb2 (PMID 30213552)
- Il1r1, Plau (PMID 39418721)
- Prdx2, Sod1 (PMID 17499415)
- Slc5a1, Slc5a2 (PMID 20060848)
- Bsg (PMID 30615929)
- Ctsb (PMID 30030080)
- Cyp1a1 (PMID 16517059)
- Cyp4a10 (PMID 29572893)
- Mir182 (PMID 34743973)
- Nectin2 (PMID 25046863)
- Prl8a2 (PMID 16842966)
- Sdc4 (PMID 38396353)
- Slc2a3 (PMID 27984135)
- Slc46a1 (PMID 27417525)
- Wnt10b (PMID 19818801)

Cadmium Chloride affects the expression of mRNA:
- Adamts2, Ak1, Akt2, Baz1b, Bmp2, Ccl19, Ctnnb1, Dep1, Dr1, Ecel1, Fem1b, Foxp2, Gpnmb, Gpx2, H2ax, Hmgcs2, Hoxb9, Hsf2, Ifi44l, Kctd11, Lhx2, Lhx9, Mgp, Mllt1, Nek4, Neurog1, Neurog2, Nrn1, Or13a17, Otx2, Pik3cd, Pknox1, Pmaip1, Pten, Rarg, Rora, Sgk1, Shd, Sipa1, Sox2, Srxn1, Tsc22d1, Vps13a, Zfp287, Zfp536, Zfp825 (PMID 18974090)
- Actl10, Armc9, Baiap3, Cd200r2, Ces2e, Cfap43, Cfap65, Disc1, Grin1, Iqcf4, Jph4, Lce3d, Lzts2, Man2c1, Med1, Mmp27, Or13j1, Or13p10, Or52u1, Or5aq1b, Or5d39, Pak6, Pdzrn4, Phyhip, Pnpo, Pou3f2, Pou5f2, Rhbg, Rhov, Slfn8, Syndig1l, Trem2, Tubgcp4, Upk3a (PMID 29408670)
- Mapk8ip1, Mocs2, Nisch, Slc20a2, Srsf7, Tbce, Trpc2 (PMID 20883709)
- Cirbp, Hmox1, Mt1, Tmem33, Vps50 (PMID 16842966)
- Ccnb1, Cdc25b, Cdk1 (PMID 29287790)
- Dkk4 (PMID 20478370)
- Mir10b (PMID 35183672)
- Slc16a3 (PMID 30615929)

Cadmium Chloride results in increased expression of protein:
- Agt, LDH, Ripk1, Ripk3, Tradd (PMID 35844137)
- Bad, Bid, Casp8, Rela (PMID 21420465)
- Ctsk, Map1lc3a, Map1lc3b, Tnfrsf11a (PMID 35843418)
- Fasl, Nfkb1, Nos2, Tnf (PMID 21620867)
- Bcl2, Cdkn1a, Trp53 (PMID 25111876)
- Col4a1, Pycard, Tgfb1 (PMID 38241915)
- Mcu, Mcur1, Vdac1 (PMID 36731763)
- Smad4, Snai1, Tgfbr1 (PMID 39938575)
- Atf6, Xbp1 (PMID 38242296)
- Atg4a, Becn1 (PMID 29179951)
- Bax, Casp3 (PMID 21337715)
- Cat, Gclc (PMID 29486218)
- Cgas, Sting1 (PMID 39587603)
- Cyp4a32, Ptgds (PMID 39418721)
- Dnmt3b, Dnmt3l (PMID 27984135)
- Fadd, Fas (PMID 16421179)
- Fos, Myc (PMID 11858940)
- Fzd7, Wnt10a (PMID 20478370)
- Ifng, Il6 (PMID 23038000)
- Mmp2, Mmp9 (PMID 25502771)
- Mt1, Mt2 (PMID 15964310)
- Acta2 (PMID 28341147)
- App (PMID 26026611)
- Casp9 (PMID 28342888)
- Ccnd1 (PMID 12167712)
- Cdkn1c (PMID 28823913)
- Csf3 (PMID 26790433)
- Cxcl2 (PMID 9707512)
- Ddit3 (PMID 21908765)
- Dpt (PMID 24909373)
- Ern1 (PMID 33813002)
- Fasn (PMID 37482320)
- Hmga2 (PMID 28830677)
- Hmox1 (PMID 11051100)
- Hspa1a (PMID 18348256)
- Hspa5 (PMID 21325019)
- Icam1 (PMID 11884233)
- Il1b (PMID 23948867)
- Lep (PMID 27634282)
- Mapt (PMID 27377441)
- Nlrp3 (PMID 30796460)
- Ptgs2 (PMID 16777358)
- Slc11a2 (PMID 37487938)
- Sqstm1 (PMID 30030080)
- Star (PMID 25786521)
- Tlr4 (PMID 34743973)
- Trp53 (PMID 22314386)
- Vwf (PMID 29571895)

Cadmium Chloride results in decreased expression of protein:
- Acsl1, Cd36, Pck1, Ppard (PMID 37482320)
- Cd34, Ctnnb1, Slc2a1, Vim (PMID 37487938)
- Cldn1, Muc1, Ocln, Tjp1 (PMID 38401882)
- Cyp11a1, Cyp17a1, Hsd17b3, Star (PMID 19897027)
- Fabp3, Pparg, Slc27a1, Slc27a6 (PMID 31152847)
- Crem, Hsd3b, Prkaca (PMID 31014900)
- Gclc, Gpx1, Nfe2l2 (PMID 31650475)
- Ace2, Casp8 (PMID 35844137)
- Ar, Esr1 (PMID 37482142)
- Chka, Tfam (PMID 38241915)
- Ppp2r1a, Ppp2r5a (PMID 35183672)
- Ahr (PMID 35983679)
- Alb (PMID 16555952)
- Bcl2 (PMID 17706638)
- Bcl2l1 (PMID 21337715)
- Cat (PMID 34998821)
- Ccnd1 (PMID 33813002)
- Chat (PMID 27377441)
- Cldn11 (PMID 24909373)
- Cxcl1 (PMID 28666365)
- Epb41l2 (PMID 16041627)
- Il10 (PMID 23038000)
- Il12b (PMID 24583143)
- Ins1 (PMID 23405080)
- Lep (PMID 23921151)
- Mt2 (PMID 23376140)
- Nos1 (PMID 24662163)
- Nos2 (PMID 15220209)
- Nos3 (PMID 25502771)
- Nr5a1 (PMID 25786521)
- Peg10 (PMID 28823913)
- Pten (PMID 26046303)
- Sdc4 (PMID 38396353)
- Sftpc (PMID 39587603)
- Slc11a2 (PMID 30399392)
- Slc2a3 (PMID 27984135)
- Slc46a1 (PMID 27417525)
- Sqstm1 (PMID 29486218)

Cadmium Chloride results in increased phosphorylation of protein:
- Akt1, Egfr, Nfkbib, Stat3 (PMID 23948867)
- Eif2ak3, Eif2s1, Ern1, Itpr1 (PMID 36731763)
- Eif4ebp1, Mtor, Rps6, Rps6kb1 (PMID 21544200)
- Hsf1, Mapk1, Mapk14 (PMID 18348256)
- Chuk, Ikbkb (PMID 21420465)
- Map2k1, Mapk3 (PMID 11858940)
- Mapk8, Mapk9 (PMID 11958953)
- Akt3 (PMID 26046303)
- Creb1 (PMID 25786521)
- Dnm1l (PMID 31676320)
- Eif2a (PMID 38242296)
- Jun (PMID 34998821)
- Mdm2 (PMID 20525538)
- Mlkl (PMID 35844137)
- Nfkbia (PMID 15240131)
- Ppp2ca (PMID 35183672)
- Rela (PMID 35983679)
- Tbk1 (PMID 39587603)

Cadmium Chloride results in increased activity of protein:
- Ache, Cat (PMID 22101474)
- Alad (PMID 23038000)
- Ar (PMID 11751618)
- Casp12 (PMID 17588656)
- Casp3 (PMID 16728380)
- Casp7 (PMID 26026611)
- Casp8 (PMID 16421179)
- Casp9 (PMID 18850067)
- Got2 (PMID 26790433)
- Gpt (PMID 17624921)
- Mapk1 (PMID 11551972)
- Mapk3 (PMID 18629305)
- Mpo (PMID 16413704)
- Nqo1 (PMID 16274885)
- Trp53 (PMID 23376140)

Cadmium Chloride affects the localization of protein:
- Daxx, Pram1, Sumo1 (PMID 12508112)
- Bach1, Bach2 (PMID 14504288)
- Ctsb, Tfe3 (PMID 30030080)
- Hdac6, Vcp (PMID 18261755)
- Aifm1 (PMID 18506790)
- Cycs (PMID 21908765)
- Pml (PMID 12167712)
- Rela (PMID 15240131)
- Txn1 (PMID 22961094)

Cadmium Chloride results in decreased activity of protein:
- Cat, Gsr (PMID 17262218)
- Ctnnb1, Shh (PMID 19818801)
- Sod1, Sod2 (PMID 15964310)
- Alad (PMID 15331134)
- Chat (PMID 25201352)
- Chrm1 (PMID 27377441)
- G6pdx (PMID 18548748)
- Gapdh (PMID 29653258)
- Nat2 (PMID 20810355)
- Star (PMID 22828241)
- Trp53 (PMID 10531375)

Cadmium Chloride results in increased secretion of protein:
- Alpl, Got1, Gpt, Il1, Il18, Il6, Tnf (PMID 38241915)
- Fshb (PMID 31014900)
- Il1a (PMID 7536360)
- Il23a (PMID 24583143)

Cadmium Chloride results in decreased phosphorylation of protein:
- Akt1, Bad (PMID 34998821)
- Mapk1, Mapk3 (PMID 17707671)
- Mtor, Rps6kb1 (PMID 35843418)
- Raf1 (PMID 25744307)
- Rela (PMID 28666365)

Cadmium Chloride results in increased cleavage of protein:
- Casp1, Il1b (PMID 30796460)
- Casp3 (PMID 21420465)
- Casp7 (PMID 26046303)
- Gsdmd (PMID 39587603)
- Map1lc3b (PMID 29486218)
- Parp1 (PMID 18850067)

Cadmium Chloride results in increased expression of protein modified form:
- App, Mapt (PMID 27377441)
- Casp3 (PMID 21252392)
- Eif2ak3 (PMID 21325019)
- Eif2s1 (PMID 21908765)
- Ern1 (PMID 33813002)

Cadmium Chloride results in increased expression of:
- Abcc1, Abcc2 (PMID 22914987)
- Mt1, Mt2 (PMID 27319394)
- Tnf (PMID 11031323)

Cadmium Chloride affects the expression of protein:
- Ccnb1, Cdc25b, Cdk1 (PMID 29287790)
- Hif1a (PMID 31152847)
- Map1lc3a (PMID 35843418)

Cadmium Chloride results in decreased expression of:
- Fgf4, Fgf8, Shh (PMID 17707671)
- Slc30a1, Slc30a2 (PMID 27319394)

Cadmium Chloride results in decreased secretion of protein:
- Ifng, Il2 (PMID 17706638)
- Ins1 (PMID 35457000)
- Tgfb1 (PMID 11884233)

Cadmium Chloride results in decreased expression of mRNA alternative form:
- Ache (PMID 26026611)
- Il12a (PMID 24583143)

Cadmium Chloride affects the cleavage of protein:
- Casp3, Parp1 (PMID 18506790)

Cadmium Chloride results in increased stability of protein:
- Cyp1a1 (PMID 17606337)
- Nfe2l2 (PMID 12441344)

Cadmium Chloride results in increased expression of protein alternative form:
- Map1lc3b (PMID 21325019)
- Xbp1 (PMID 33813002)

Cadmium Chloride results in increased methylation of promoter:
- Peg10 (PMID 28823913)
- Slc2a3 (PMID 27984135)

Cadmium Chloride affects the expression of mRNA alternative form:
- Ache (PMID 27377441)

Cadmium Chloride affects the localization of mRNA:
- Ccnd1 (PMID 12167712)

Cadmium Chloride results in decreased methylation of promoter:
- Cdkn1c (PMID 28823913)

Cadmium Chloride affects the folding of protein:
- Keap1 (PMID 30261176)

Cadmium Chloride binds to protein:
- Keap1 (PMID 19808700)

Cadmium Chloride results in increased abundance of gene:
- mt-Nd1 (PMID 39587603)

Cadmium Chloride affects the ubiquitination of protein:
- Nfe2l2 (PMID 18512965)

Cadmium Chloride results in increased localization of protein:
- Nfe2l2 (PMID 17303623)

Cadmium Chloride results in decreased expression of protein modified form:
- Stat3 (PMID 33813002)

Cadmium Chloride results in increased expression of mRNA alternative form:
- Xbp1 (PMID 21908765)

Cadmium Chloride results in increased splicing of mRNA:
- Xbp1 (PMID 17588656)

Interactions in context:
- [Cadmium Chloride results in increased abundance of Cadmium] which results in decreased expression of A2M protein (PMID 32935165)
- [Cadmium Chloride results in increased abundance of Cadmium] which results in increased expression of AACS mRNA (PMID 37325564)
- [Cadmium Chloride results in increased abundance of Cadmium] which results in increased expression of AADAT mRNA (PMID 37236586)
- [Cadmium Chloride results in increased abundance of Cadmium] which results in increased expression of AAGAB mRNA (PMID 37236586)
- [Cadmium Chloride results in increased abundance of Cadmium] which affects the expression of AAK1 mRNA (PMID 28111341)
- [Cadmium Chloride results in increased abundance of Cadmium] which results in decreased expression of AAK1 mRNA (PMID 37236586)
- [Cadmium Chloride results in increased abundance of Cadmium] which results in increased expression of AAMP mRNA (PMID 28111341, 37236586)
- [Cadmium Chloride results in increased abundance of Cadmium] which affects the expression of AASDH mRNA (PMID 37236586)
- [Cadmium Chloride results in increased abundance of Cadmium] which results in decreased expression of AASS mRNA (PMID 37236586)
- [Cadmium Chloride results in increased abundance of Cadmium] which results in decreased expression of ABAT mRNA (PMID 28111341)
- [Cadmium Chloride results in increased abundance of Cadmium] which results in increased expression of ABCA14 mRNA (PMID 37236586)
- [Cadmium Chloride results in increased abundance of Cadmium] which results in decreased expression of ABCA6 mRNA (PMID 28111341)
- [Cadmium Chloride results in increased abundance of Cadmium] which results in increased expression of ABCA7 mRNA (PMID 37236586)
- [Cadmium Chloride results in increased abundance of Cadmium] which results in increased expression of ABCA9 mRNA (PMID 37236586)
- [Cadmium Chloride results in increased abundance of Cadmium] which results in increased expression of ABCB10 mRNA (PMID 37236586)
- [Cadmium Chloride results in increased abundance of Cadmium] which results in increased expression of ABCB6 mRNA (PMID 37236586)
- [MT1 gene mutant form co-treated with MT2 gene mutant form] inhibits the reaction [Cadmium Chloride results in increased expression of ABCC1] (PMID 22914987)
- [Cadmium Chloride results in increased abundance of Cadmium] which results in decreased expression of ABCC10 mRNA (PMID 37236586)
- [MT1 gene mutant form co-treated with MT2 gene mutant form] inhibits the reaction [Cadmium Chloride results in increased expression of ABCC2] (PMID 22914987)
- [Cadmium Chloride results in increased abundance of Cadmium] which results in increased expression of ABCC3 mRNA (PMID 37236586)
- [Cadmium Chloride results in increased abundance of Cadmium] which results in increased expression of ABCC5 mRNA (PMID 37236586)
- [Cadmium Chloride results in increased abundance of Cadmium] which results in increased expression of ABCC6 mRNA (PMID 37236586)
- [Cadmium Chloride results in increased abundance of Cadmium] which results in decreased expression of ABCC9 mRNA (PMID 37236586)
- [Cadmium Chloride results in increased abundance of Cadmium] which results in increased expression of ABCD1 mRNA (PMID 37236586)
- [Cadmium Chloride results in increased abundance of Cadmium] which results in increased expression of ABCD2 mRNA (PMID 37236586)
- [Cadmium Chloride results in increased abundance of Cadmium] which results in increased expression of ABCD3 mRNA (PMID 37325564)
- [Cadmium Chloride results in increased abundance of Cadmium] which results in decreased expression of ABCE1 mRNA (PMID 37236586)
- ABCG2 gene mutant form results in increased susceptibility to [Cadmium Chloride results in increased abundance of Cadmium] (PMID 37941438)
- [ABCG2 gene mutant form results in increased susceptibility to [Cadmium Chloride results in increased abundance of Cadmium]] which results in decreased expression of CTNNB1 protein (PMID 37941438)
- [ABCG2 gene mutant form results in increased susceptibility to [Cadmium Chloride results in increased abundance of Cadmium]] which results in decreased expression of SLC11A2 protein (PMID 37941438)
- [ABCG2 gene mutant form results in increased susceptibility to [Cadmium Chloride results in increased abundance of Cadmium]] which results in decreased expression of SLC30A1 protein (PMID 37941438)
- [ABCG2 gene mutant form results in increased susceptibility to [Cadmium Chloride results in increased abundance of Cadmium]] which results in decreased expression of SLC39A14 protein (PMID 37941438)
- ABCG2 protein affects the transport of Cadmium Chloride (PMID 34074729)
- [Cadmium Chloride results in increased abundance of Cadmium] which results in increased expression of ABCG2 protein (PMID 37941438)
- [Cadmium Chloride results in increased abundance of Cadmium] which results in increased expression of ABCG5 mRNA (PMID 37236586)
- [Cadmium Chloride results in increased abundance of Cadmium] which results in increased expression of ABCG8 mRNA (PMID 37236586)
- [Cadmium Chloride results in increased abundance of Cadmium] which results in increased expression of ABHD10 mRNA (PMID 37236586)
- [Cadmium Chloride results in increased abundance of Cadmium] which results in increased expression of ABHD13 mRNA (PMID 37236586)
- [Cadmium Chloride results in increased abundance of Cadmium] which results in increased expression of ABHD14A mRNA (PMID 37236586)
- [Cadmium Chloride results in increased abundance of Cadmium] which results in increased expression of ABHD17B mRNA (PMID 37236586)
- [Cadmium Chloride results in increased abundance of Cadmium] which results in decreased expression of ABHD17C mRNA (PMID 37236586)
- [MT1 gene mutant form results in increased susceptibility to Cadmium Chloride] which results in increased expression of ABHD5 mRNA (PMID 23921151)
- [MT2 gene mutant form results in increased susceptibility to Cadmium Chloride] which results in increased expression of ABHD5 mRNA (PMID 23921151)
- [Cadmium Chloride results in increased abundance of Cadmium] which results in increased expression of ABI3 mRNA (PMID 37236586)
- [Cadmium Chloride results in increased abundance of Cadmium] which results in increased expression of ABL1 mRNA (PMID 28111341, 37236586)
- [Methylnitronitrosoguanidine co-treated with Cadmium Chloride] results in increased expression of ABL1 mRNA (PMID 19840844)
- [Cadmium Chloride results in increased abundance of Cadmium] which results in decreased expression of ABL2 mRNA (PMID 37236586)
- [Cadmium Chloride results in increased abundance of Cadmium] which affects the expression of ABLIM3 mRNA (PMID 28111341)
- [Cadmium Chloride results in increased abundance of Cadmium] which results in decreased expression of ABTB2 mRNA (PMID 37236586)
- [Cadmium Chloride results in increased abundance of Cadmium] which results in increased expression of ACAA1A mRNA (PMID 37236586)
- [Cadmium Chloride results in increased abundance of Cadmium] which results in increased expression of ACAA2 mRNA (PMID 38382403)
- [Cadmium Chloride co-treated with methylmercuric chloride] results in decreased expression of ACACA mRNA (PMID 27814245)
- [Cadmium Chloride results in increased abundance of Cadmium] which results in decreased expression of ACACA mRNA (PMID 28111341)
- [Cadmium Chloride results in increased abundance of Cadmium] which results in increased expression of ACACA mRNA (PMID 37236586)
- [MT1 gene mutant form results in increased susceptibility to Cadmium Chloride] which results in decreased expression of ACACA mRNA (PMID 23921151)
- [MT2 gene mutant form results in increased susceptibility to Cadmium Chloride] which results in decreased expression of ACACA mRNA (PMID 23921151)
- [Cadmium Chloride results in increased abundance of Cadmium] which results in decreased expression of ACACB mRNA (PMID 37236586, 37325564)
- [Cadmium Chloride results in increased abundance of Cadmium] which results in increased expression of ACAD10 mRNA (PMID 37236586)
- [Cadmium Chloride results in increased abundance of Cadmium] which results in increased expression of ACAD12 mRNA (PMID 37236586)
- [Cadmium Chloride results in increased abundance of Cadmium] which results in increased expression of ACADL mRNA (PMID 38382403)
- [Cadmium Chloride results in increased abundance of Cadmium] which results in increased expression of ACADM mRNA (PMID 38382403)
- [Cadmium Chloride results in increased abundance of Cadmium] which results in increased expression of ACADS mRNA (PMID 37236586, 38382403)
- [Cadmium Chloride results in increased abundance of Cadmium] which results in increased oxidation of ACADS protein (PMID 30529385)
- [Cadmium Chloride results in increased abundance of Cadmium] which results in increased expression of ACAP1 mRNA (PMID 37236586)
- [Cadmium Chloride results in increased abundance of Cadmium] which results in increased expression of ACAP2 mRNA (PMID 37236586)
- [Cadmium Chloride results in increased abundance of Cadmium] which results in increased expression of ACAT1 mRNA (PMID 38382403)
- Melatonin inhibits the reaction [Cadmium Chloride results in decreased expression of ACE2 protein] (PMID 35844137)
- ACHE mRNA promotes the reaction [Cadmium Chloride results in decreased expression of CHAT protein] (PMID 27377441)
- ACHE mRNA promotes the reaction [Cadmium Chloride results in increased expression of APP protein modified form] (PMID 27377441)
- ACHE mRNA promotes the reaction [Cadmium Chloride results in increased expression of GSK3B mRNA] (PMID 27377441)
- ACHE mRNA promotes the reaction [Cadmium Chloride results in increased expression of MAPT protein] (PMID 27377441)
- ACHE mRNA promotes the reaction [Cadmium Chloride results in increased expression of MAPT protein modified form] (PMID 27377441)
- ACHE mRNA results in increased susceptibility to Cadmium Chloride (PMID 27377441)
- ACHE mutant form inhibits the reaction [Cadmium Chloride results in increased activity of CASP3 protein] (PMID 26026611)
- ACHE mutant form inhibits the reaction [Cadmium Chloride results in increased activity of CASP7 protein] (PMID 26026611)
- Cadmium Chloride affects the activity of and results in decreased expression of ACHE protein (PMID 25201352)
- [Cadmium Chloride results in decreased activity of CHRM1 protein] which affects the expression of ACHE mRNA alternative form (PMID 27377441)
- [[Cadmium Chloride results in decreased activity of CHRM1 protein] which affects the expression of ACHE mRNA alternative form] which results in decreased expression of CHAT protein (PMID 27377441)
- [[Cadmium Chloride results in decreased activity of CHRM1 protein] which affects the expression of ACHE mRNA alternative form] which results in increased expression of APP protein modified form (PMID 27377441)
- [[Cadmium Chloride results in decreased activity of CHRM1 protein] which affects the expression of ACHE mRNA alternative form] which results in increased expression of GSK3B mRNA (PMID 27377441)
- [[Cadmium Chloride results in decreased activity of CHRM1 protein] which affects the expression of ACHE mRNA alternative form] which results in increased expression of MAPT protein (PMID 27377441)
- [[Cadmium Chloride results in decreased activity of CHRM1 protein] which affects the expression of ACHE mRNA alternative form] which results in increased expression of MAPT protein modified form (PMID 27377441)
- [Cadmium Chloride results in increased abundance of Cadmium] which results in decreased expression of ACHE mRNA (PMID 37325564)
- [Cadmium Chloride results in increased abundance of Cadmium] which results in decreased expression of ACIN1 mRNA (PMID 37325564)
- [Cadmium Chloride results in increased abundance of Cadmium] which results in increased expression of ACIN1 mRNA (PMID 28111341)
- [Cadmium Chloride results in increased abundance of Cadmium] which results in decreased expression of ACKR2 mRNA (PMID 37236586)
- [Cadmium Chloride results in increased abundance of Cadmium] which results in decreased expression of ACMSD mRNA (PMID 37236586)
- [Cadmium Chloride results in increased abundance of Cadmium] which results in decreased expression of ACNAT2 mRNA (PMID 37236586)
- [Cadmium Chloride results in increased abundance of Cadmium] which results in increased expression of ACO1 mRNA (PMID 37236586)
- [Cadmium Chloride results in increased abundance of Cadmium] which results in increased oxidation of ACO2 protein (PMID 30529385)
- [Cadmium Chloride results in increased abundance of Cadmium] which affects the expression of ACOT11 mRNA (PMID 37236586)
- [Cadmium Chloride results in increased abundance of Cadmium] which results in increased expression of ACOT11 mRNA (PMID 37236586)
- [Cadmium Chloride results in increased abundance of Cadmium] which results in increased expression of ACOT2 mRNA (PMID 37325564)
- [Cadmium Chloride results in increased abundance of Cadmium] which results in increased expression of ACOT3 mRNA (PMID 37236586)
